MNXR182504: 1.8.1.4-RXN.d

Reaction: NADH + Lipoyl-Protein = N(6)-[(R)-dihydrolipoyl]-L-lysine residue + NAD(+)
Not balanced or not checked.
Compounds:
- NADH (MNXM10; chebi:57945), C21H27N7O14P2, charge -2, SMILES NC(=O)C1=CN([C@@H]2O[C@H](COP(=O)([O-])OP(=O)([O-])OC[C@H]3O[C@@H](N4C=NC5=C4N=CN=C5N)[C@H](O)[C@@H]3O)[C@@H](O)[C@H]2O)C=CC1
- Lipoyl-Protein (MNXM741257; seedM:cpd27417)
- N(6)-[(R)-dihydrolipoyl]-L-lysine residue (MNXM17283; chebi:83100), C14H26N2O2S2*2, charge 0, SMILES [*]N[C@@H](CCCCNC(=O)CCCC[C@@H](S)CCS)C([*])=O
- NAD(+) (MNXM8; chebi:57540), C21H26N7O14P2, charge -1, SMILES NC(=O)C1=CC=C[N+]([C@@H]2O[C@H](COP(=O)([O-])OP(=O)([O-])OC[C@H]3O[C@@H](N4C=NC5=C4N=CN=C5N)[C@H](O)[C@@H]3O)[C@@H](O)[C@H]2O)=C1
EC numbers: 1.8.1.4 (dihydrolipoyl dehydrogenase)

The same reaction in each source database:
- ModelSEED rxn37894 (1.8.1.4-RXN.d): NAD + Dihydro-Lipoyl-Proteins = NADH + H+ + Lipoyl-Protein
- ModelSEED rxn37899 (1.8.1.4-RXN.r): NAD + Dihydro-Lipoyl-Proteins = NADH + H+ + Lipoyl-Protein
